Possible Homo sapiens genes, matched automatically to the figure's text: MMP1, IL17F, IL17RC, TRAF6, JAK2, CAT, SP1, CCL20, CCL7, CCL2

Caption: MetaCore Immune response_IL-17 signaling pathway. 1=AsPC1-R vs AsPC1 cells; 2=BxPC3-R vs BxPC3 cells; red thermometer: gene overexpressed in resistant cells; blue thermometer: gene underexpressed in resistant cells. Green arrows indicate activation, red arrows inhibition. The nodes in the graph represent GeneGo Network objects that depict genes and/or gene complexes. For detailed definition of all symbols, see https://portal.genego.com/legends/MetaCoreQuickReferenceGuide.pdf.
Paper: Acquired resistance of pancreatic cancer cells to cisplatin is multifactorial with cell context-dependent involvement of resistance genes. R Mezencev, et al. Cancer Gene Ther. 2016 Dec;23(12):446-453. PMC5159445, Figure 2
Pathway figure: MetaCore Immune response_IL-17 signaling pathway
